Candidate Caenorhabditis elegans genes, from OCR of the figure and alias matching: nsy-4, unc-36, egl-19, unc-2, unc-43, tir-1, mir-71, nsy-1, sek-1, str-2

Caption: In the default AWCOFF cell, tir-1 acts in a calcium-regulated kinase signaling pathway to represses the expression of the AWCON marker str-2. Both nsy-4 and nsy-5 act to increase the level of mature mir-71, which results in downregulation of tir-1 expression and subsequent de-repression of str-2 gene expression in the cell that becomes AWCON. Gray is used to indicate the gene product is less active or inactive.
Paper: The MicroRNA mir-71 Inhibits Calcium Signaling by Targeting the TIR-1/Sarm1 Adaptor Protein to Control Stochastic L/R Neuronal Asymmetry in C. elegans . Yi-Wen Hsieh, et al. PLoS Genet. 2012 Aug;8(8):e1002864. PMC3410857, F7
Pathway figure: The MicroRNA mir-71 Inhibits Calcium Signaling by Targeting the TIR-1/Sarm1 Adaptor Protein to Control Stochastic L/R Neuronal Asymmetry in C. elegans
